Escherichia_coli_MG1655_HMOs (BioModels MODEL2405300001): Nitrogen metabolism
Organism: Escherichia coli
8 reactions and 14 genes.
The model assigns no subsystems; reactions are grouped by the KEGG pathway of their KEGG reaction, so a group may be only a fragment of its pathway.

1. Carbamate deaminase, EC 3.5.1.110, 4.2.1.104
   Carbamate + 2 H+ => CO2 + Ammonium  (cytosol)
   Genes: none (spontaneous)

2. HCO3 equilibration reaction, EC 4.2.1.1
   CO2 + H2O <=> H+ + Bicarbonate  (cytosol)
   Genes: NP_414668.1 or NP_414873.1 (can also be spontaneous)

3. NADH:flavorubredoxin oxidoreductase, EC 1.7.1.14
   H+ + NADH + 2 Nitric oxide => H2O + Nitrous oxide + NAD+  (cytosol)
   Genes: NP_417190.1 or (NP_417190.1 and NP_417191.1)

4. Nitrite Reductase (NADH), EC 1.7.1.15, 1.7.1.4
   5 H+ + 3 NADH + Nitrite => 2 H2O + 3 NAD+ + Ammonium  (cytosol)
   Genes: NP_417824.1 or (NP_417824.1 and NP_417825.1)

5. Glutamine synthetase, EC 6.3.1.2
   ATP + L-Glutamate + Ammonium => ADP + L-Glutamine + H+ + Phosphate  (cytosol)
   Genes: NP_415813.4 or NP_418306.1

6. Glutamate synthase (NADPH), EC 1.4.1.13
   2-Oxoglutarate + L-Glutamine + H+ + NADPH => 2 L-Glutamate + NADP+  (cytosol)
   Genes: NP_416963.1 or NP_417354.1 or NP_417363.2 or (NP_417679.2 and NP_417680.1)

7. Glutamate dehydrogenase  NAD, EC 1.4.1.2, 1.4.1.3, 1.4.1.4
   L-Glutamate + H2O + NAD+ <=> 2-Oxoglutarate + H+ + NADH + Ammonium  (cytosol)
   Genes: NP_416275.1

8. Glutamate dehydrogenase (NADP), EC 1.4.1.13, 1.4.1.3, 1.4.1.4
   L-Glutamate + H2O + NADP+ <=> 2-Oxoglutarate + H+ + NADPH + Ammonium  (cytosol)
   Genes: NP_416275.1 or (NP_417679.2 and NP_417680.1)

Genes: NP_415813.4, NP_418306.1, NP_416275.1, NP_417679.2, NP_417680.1, NP_416963.1, NP_417354.1, NP_417363.2, NP_414668.1, NP_414873.1, NP_417190.1, NP_417191.1, NP_417824.1, NP_417825.1